Pathway: lipoprotein biosynthesis (diacylglyceryl transfer)
Organism: Campylobacter jejuni subsp. jejuni serotype O:6 (strain 81116 / NCTC 11828)

Class: Protein modification

Member: Phosphatidylglycerol--prolipoprotein diacylglyceryl transferase, gene lgt (C8J_0382), UniProt A8FKJ4, EC 2.5.1.145
  L-cysteinyl-[prolipoprotein] + a 1,2-diacyl-sn-glycero-3-phospho-(1'-sn-glycerol) = an S-1,2-diacyl-sn-glyceryl-L-cysteinyl-[prolipoprotein] + sn-glycerol 1-phosphate + H(+) [RHEA:56712]
  Location: Cell inner membrane; Multi-pass membrane protein
  Evidence for the pathway: by sequence model
